Pathway figure: Al3+ effect on phospholipid signalling, and its possible consequence on other cell signaling components (X, inhibition of the pathway by Al3+)
Paper: Does Aluminum Generate a Bonafide Phospholipd Signal Cascade?. Ana Ramos-Díaz, et al. Plant Signal Behav. 2007 Jul-Aug;2(4):263-264. PMC2634143, F2

Caption: Model of Al3+ effect on phospholipid signalling, and its possible consequence on other cell signaling components (X, inhibition of the pathway by Al3+).
